Lipoyl synthase (lipA, b0628, UniProt P60716); also called Lip-syn, LS, Lipoate synthase, Lipoic acid synthase, Sulfur insertion protein lipA

Organism: Escherichia coli K-12 MG1655
EC: 2.8.1.8
Location: Cytoplasm
General function: Involved in catalytic activity
Specific function: Catalyzes the radical-mediated insertion of two sulfur atoms into the C-6 and C-8 positions of the octanoyl moiety bound to the lipoyl domains of lipoate-dependent enzymes, thereby converting the octanoylated domains into lipoylated derivatives. Free octanoate is not a substrate for lipA

Reactions
Protein N6-(octanoyl)lysine + 2 Sulfur donor + 2 S-Adenosylmethionine <=> Protein N6-(lipoyl)lysine + 2 L-Methionine + 2 5'-Deoxyadenosine
Octanoyl-[acp] + 2 Sulfur donor + 2 S-Adenosylmethionine <=> Lipoyl-[acp] + 2 L-Methionine + 2 5'-Deoxyadenosine
Octanoyl-[acyl-carrier protein] + 2 a sulfur donor + 2 S-adenosyl-L-methionine => Lipoyl-ACP + 2 L-Methionine + 5'-Deoxyadenosine
Protein N6-(octanoyl)lysine + 2 a sulfur donor + 2 S-adenosyl-L-methionine => Protein N6-(lipoyl)lysine + 2 L-Methionine + 2 5'-Deoxyadenosine
a [lipoyl-carrier protein] N6-octanoyl-L-lysine + 2 S-adenosyl-L-methionine + 2 a sulfurated [sulfur carrier]  + 2 Reduced ferredoxin => Protein N6-(lipoyl)lysine + 2 5'-Deoxyadenosine + 2 L-Methionine + 2 an unsulfurated [sulfur carrier] + 2 Oxidized ferredoxin
[4Fe-4S] iron-sulfur cluster + 2 S-Adenosylmethionine + Hydrogen ion + NAD + octanoate (protein bound) => [2Fe-2S] iron-sulfur cluster + 2 5'-Deoxyadenosine + 2 Iron + lipoate (protein bound) + 2 L-Methionine + NADH

Metabolites
5'-Deoxyadenosine; Hydrogen ion; Hydrogen sulfide; Iron; L-Methionine; NAD; NADH; S-Adenosylmethionine

Gene Ontology
Function: 4 iron, 4 sulfur cluster binding; binding; catalytic activity; iron-sulfur cluster binding; lipoate synthase activity; metal cluster binding; sulfurtransferase activity; transferase activity; transferase activity, transferring sulfur-containing groups
Process: cellular metabolic process; coenzyme metabolic process; cofactor metabolic process; lipoate biosynthetic process; lipoic acid biosynthetic process; lipoic acid metabolic process; metabolic process

References
PMID 9278503, PMID 15112987, PMID 15740115, PMID 15157071, PMID 15362861, PMID 16738553, PMID 1577793, PMID 11106496, PMID 8905232, PMID 8444795, PMID 14700636